OlsA (olsA, PA4351)

Organism: Pseudomonas aeruginosa PAO1
Location: Cytoplasmic Membrane
General function: cellular response to phosphate starvation, membrane lipid biosynthetic process, metabolic process
Specific function: transferase activity, transferring acyl groups